FUCA2 (Homo sapiens): relations recorded in HumanCyc
The pairs below are inferred automatically from reactions and complexes. Any citations are for those, not for the pair itself.

FUCA2 catalyses a step that precedes the step catalysed by FCSK; SULT1C3; SULT1E1.
FUCA2 controls consumption of alpha-L-fucoside.
FUCA2 controls production of L-fucopyranose; alcohol.